12-Oxo-9(Z)-dodecenoic acid (cpd15027) in ModelSEED biochemistry

formula C12H19O3, charge -1, mass 211.0; SMILES O=CC/C=C\CCCCCCCC(=O)[O-]; InChIKey KIHXTOVLSZRTHJ-ALCCZGGFSA-M

Synonyms: (9Z)-12-oxo-dodec-9-enoate; (9Z)-12-oxo-dodecenoate; (9Z)-traumatin; 12-oxo-c-9-dodecenoate; 12-oxo-cis-9-dodecenoate; 9Z-traumatin

KEGG C16311; MetaCyc 12-OXO-CIS-9-DODECENOATE

Formed in:
- 13(S)-HPOT => 3-Hexenal + 12-Oxo-9(Z)-dodecenoic acid (rxn07660, EC 4.2.1.M17, 4.2.1.M19)
- 13(S)-HPODE => 12-Oxo-9(Z)-dodecenoic acid + hexanal (rxn19911)
- 12-Oxo-9(Z)-dodecenoic acid [outside] <=> 12-Oxo-9(Z)-dodecenoic acid [inside] (rxn29346)
Consumed in:
- 12-Oxo-9(Z)-dodecenoic acid <=> Traumatin (rxn07662, EC 5.3.3.-)
- O2 + 12-Oxo-9(Z)-dodecenoic acid => 9-hydroperoxytraumatin (rxn57174)
- 12-Oxo-9(Z)-dodecenoic acid + 9-hydroperoxytraumatin => 9-hydroxy traumatin + 9,10-epoxy-12-oxododecanoate (rxn59067)